PTMS
Type: protein
Organism: Homo sapiens
Identifier: P20962
Protein name: Parathymosin

Targets:
PTMS up-regulates the activity of EP300 by binding. PMID 16150697
PTMS up-regulates the activity of NCOA1 by binding. PMID 16150697
PTMS increases the expression of NR3C1 by transcriptional regulation. PMID 16150697